Cckbr
Organism: Mus musculus
Protein name: Gastrin/cholecystokinin type B receptor

Ligands in cell-cell communication lists:
1. Cck (Cholecystokinin): listed by Baccin 2020, CellChatDB v2, CellTalkDB, ConnectomeDB2025, LIANA mouse consensus, NeuronChatDB, NicheNet v1, OmniPath ligrecextra, Skelly 2018; CCK signalling; secreted signaling; KEGG: mmu04080; Neuropeptide; inferred from the human pair; stimulation; secreted ligand; curators' verdict: not expressed; PMID 10368033, 10438490, 12695525, 15001692, 15068617, 15520004, 7681836, 8349705, 35672283, 23597562
2. Gast (Gastrin): listed by Baccin 2020, Cain 2020, ConnectomeDB2025, LIANA mouse consensus, NicheNet v1, OmniPath ligrecextra, Skelly 2018, Yuzwa 2016; inferred from the human pair; stimulation; secreted ligand; curators' verdict: not expressed; PMID 7681836, 8349705, 10368033, 35672283, 34556863, 8824290
3. Ripk2 (Receptor-interacting serine/threonine-protein kinase 2): listed by Cain 2020, Yuzwa 2016
4. Agt (Angiotensinogen): listed by NicheNet v1; predicted
5. Anxa1 (Annexin A1): listed by NicheNet v1; predicted
6. App (Amyloid-beta precursor protein): listed by NicheNet v1; predicted
7. Avp (Vasopressin-neurophysin 2-copeptin): listed by NicheNet v1; predicted
8. Edn1 (Endothelin-1): listed by NicheNet v1; predicted
9. Edn2 (Endothelin-2): listed by NicheNet v1; predicted
10. Edn3 (Endothelin-3): listed by NicheNet v1; predicted
11. F2 (Prothrombin): listed by NicheNet v1; predicted
12. Gcg (Pro-glucagon): listed by NicheNet v1; predicted
13. Ghrl (Appetite-regulating hormone): listed by NicheNet v1; predicted
14. Gnrh1 (Progonadoliberin-1): listed by NicheNet v1; predicted
15. Grp (Gastrin-releasing peptide): listed by NicheNet v1; predicted
16. Hcrt (Hypocretin neuropeptide precursor): listed by NicheNet v1; predicted
17. Kiss1 (Metastasis-suppressor KiSS-1): listed by NicheNet v1; predicted
18. Kng1 (Kininogen-1): listed by NicheNet v1; predicted
19. Nmb (Neuromedin-B): listed by NicheNet v1; predicted
20. Nms (Neuromedin-S): listed by NicheNet v1; predicted
21. Nmu (Neuromedin-U): listed by NicheNet v1; predicted
22. Npff (Pro-FMRFamide-related neuropeptide FF): listed by NicheNet v1; predicted
23. Nps (Neuropeptide S): listed by NicheNet v1; predicted
24. Nts (Neurotensin/neuromedin N): listed by NicheNet v1; predicted
25. Oxt (Oxytocin-neurophysin 1): listed by NicheNet v1; predicted
26. Pmch (Pro-MCH): listed by NicheNet v1; predicted
27. Prok1 (Prokineticin-1): listed by NicheNet v1; predicted
28. Prok2 (Prokineticin-2): listed by NicheNet v1; predicted
29. Qrfp (Orexigenic neuropeptide QRFP): listed by NicheNet v1; predicted
30. Saa1 (Serum amyloid A-1 protein): listed by NicheNet v1; predicted
31. Tac1 (Protachykinin-1): listed by NicheNet v1; predicted
32. Tac2: listed by NicheNet v1; predicted
33. Trh (Pro-thyrotropin-releasing hormone): listed by NicheNet v1; predicted
34. Uts2 (Urotensin-2): listed by NicheNet v1; predicted
35. Uts2b (Urotensin-2B): listed by NicheNet v1; predicted
36. Xcl1 (Lymphotactin): listed by NicheNet v1; predicted